L-161982
Homo sapiens, Comparative Toxicogenomics Database, MeSH C508711

Interactions in context:
- L-161982 inhibits the reaction [[nickel sulfate co-treated with Dinoprostone] results in increased secretion of CXCL8 protein] (PMID 23526216)
